A compound

[Properties]
  Formula: C9H13ClN6O2. HCl
  Exact mass: 308.0555
  Mol weight: 309.15

Name of this compound: Nimustine hydrochloride
KEGG compound C11276
Also called: ACNU

[Comment]
  Same as: D01059

[Cross-references]
  CAS: 55661-38-6
  PubChem: 13453
  ChEBI: 7576
  NIKKAJI: J239.129E
